Wnt/B-catenin signalling pathway activated upon binding with Wnt to membrane receptors
Exploring resveratrol’s inhibitory potential on lung cancer stem cells: a scoping review of mechanistic pathways across cancer models. Alisa Raihana Saiful Hakim, et al. Med Oncol. 2025 Jul 10;42(8). PMC12245983, F3

Wnt/B-catenin signalling pathway activated upon binding with Wnt to membrane receptors. Cell membrane segment composed of Wnt Frizzled receptors and LRP5/6. Cytoplasmic segment composed of β-catenin and a ‘destruction complex’ involving glycogen synthase kinase-3β (GSK-3β), casein kinase 1 (CK1), Axin, and adenomatous polyposis coli (APC) that degrades β-catenin in the absence of Wnt ligands. Meanwhile, dishevelled (DvL) proteins upon activation recruits Axin and GSK-3β to plasma membrane to inhibit their functions, consequently de-phosphorylates β-catenin and leads to their accumulation. Lastly, nuclear segment composed of β-catenin that translocates into the nucleus, TCF/LEF and β-catenin target genes

Text mining of the figure suggests these Homo sapiens genes: RPSA, LRP1, PTPRA, MVP, WNT1, WNT2, WNT2B, WNT3, WNT3A, WNT4, WNT6, WNT7A, WNT7B, WNT8A, WNT8B, WNT9A, WNT9B, WNT10A, WNT10B, WNT11, WNT16, WNT5A, WNT5B, FZD1, FZD10, FZD2, FZD3, FZD4, FZD5, FZD6, FZD7, FZD8, FZD9, GSK3A, GSK3B, AXIN1, AXIN2, CSNK1A1, APC, PROC, HNF4A
